Organism: Gallus gallus
Source: miRTarBase
Content: experimentally tested microRNA to target interactions; genes are those of the organism named

Repressed targets with strong evidence (1):
- LFNG (LFNG O-fucosylpeptide 3-beta-N-acetylglucosaminyltransferase): Luciferase reporter assay; PMID 23484856; Luciferase reporter assay; PMID 23484856

microRNA: hsa-miR-125a-5p
